ECSIT: pathway-derived functional interactions
Reactome functional interaction network. Organism: Homo sapiens.

- ECSIT acts on [activation] MAP3K1.
- ECSIT acts on and is acted on by [activation] TRAF6.
- ECSIT is acted on by [activation] DMAC1, DMAC2, FOXRED1, SFXN4.
- ECSIT is functionally linked, without direction, to [same complex, shared input] COA1, MT-ND1, MT-ND2, MT-ND3, MT-ND4, MT-ND5, MT-ND6, NDUFA1, NDUFA10, NDUFA11, NDUFA12, NDUFA13, NDUFA2, NDUFA3, NDUFA5, NDUFA6, NDUFA7, NDUFA8, NDUFA9, NDUFAB1, NDUFAF2, NDUFAF3, NDUFAF4, NDUFAF5, NDUFAF6, NDUFAF7, NDUFB1, NDUFB10, NDUFB11, NDUFB2, NDUFB3, NDUFB4, NDUFB5, NDUFB6, NDUFB7, NDUFB8, NDUFB9, NDUFC1, NDUFC2, NDUFS1, NDUFS2, NDUFS3, NDUFS4, NDUFS5, NDUFS6, NDUFS7, NDUFS8, NDUFV1, NDUFV2, NDUFV3, TIMMDC1, TMEM186.
- ECSIT is functionally linked, without direction, to [same complex] ACAD9, NDUFAF1, TMEM126B.